L-methionine biosynthesis via salvage pathway in Staphylococcus aureus (strain COL)

Class: Amino-acid biosynthesis

Sub-pathway: S-methyl-5-thio-alpha-D-ribose 1-phosphate from S-methyl-5'-thioadenosine (hydrolase route)
Step 1 of 2: 5'-methylthioadenosine/S-adenosylhomocysteine nucleosidase, gene mtnN (SACOL1655), UniProt Q5HFG2, EC 3.2.2.9
  S-adenosyl-L-homocysteine + H2O = S-(5-deoxy-D-ribos-5-yl)-L-homocysteine + adenine [RHEA:17805]
  S-methyl-5'-thioadenosine + H2O = 5-(methylsulfanyl)-D-ribose + adenine [RHEA:13617]
  5'-deoxyadenosine + H2O => 5-deoxy-D-ribose + adenine [RHEA:29859]
  Evidence for the pathway: by sequence model
